Compound: (-)-alpha-Hydrastine
KEGG compound C09462

Properties:
Formula: C21H21NO6
Exact mass: 383.1369
Mol weight: 383.39

Classification:
Phytochemical compounds > Alkaloids > Alkaloids derived from tyrosine > Isoquinoline alkaloids

Cross-references:
CAS: 4370-85-8
PubChem: 11653
ChEBI: 126
KNApSAcK: C00001867
J-GLOBAL: J417.755J
